Microbial metabolism in diverse environments (part 2 of 14)
KEGG reference pathway map01120

## Methylaspartate cycle (module M00740)
(4) Isocitrate <=> Oxalosuccinate. Reaction R01899: Isocitrate + NADP+ <=> Oxalosuccinate + NADPH + H+ [EC 1.1.1.42]. Catalysed by isocitrate dehydrogenase (IDH1, IDH2, K00031).
(5) Oxalosuccinate <=> 2-Oxoglutarate. Reaction R00268: Oxalosuccinate <=> 2-Oxoglutarate + CO2 [EC 1.1.1.42]. Catalysed by isocitrate dehydrogenase (IDH1, IDH2, K00031).
(6) 2-Oxoglutarate <=> L-Glutamate. Reaction R00248: L-Glutamate + NADP+ + H2O <=> 2-Oxoglutarate + Ammonia + NADPH + H+ [EC 1.4.1.13, 1.4.1.3, 1.4.1.4]. Catalysed by glutamate dehydrogenase (NAD(P)+) (GLUD1_2, gdhA, K00261); glutamate dehydrogenase (NADP+) (gdhA, K00262); glutamate synthase (NADPH) large chain (gltB, K00265); glutamate synthase (NADPH) small chain (gltD, K00266).
(7) L-Glutamate <=> L-threo-3-Methylaspartate. Reaction R00262: L-threo-3-Methylaspartate <=> L-Glutamate [EC 5.4.99.1]. Catalysed by methylaspartate mutase sigma subunit (glmS, mutS, K01846); methylaspartate mutase epsilon subunit (glmE, mutE, K19268).
(8) L-threo-3-Methylaspartate <=> Mesaconate. Reaction R03696: L-threo-3-Methylaspartate <=> Mesaconate + Ammonia [EC 4.3.1.2]. Catalysed by methylaspartate ammonia-lyase (mal, K04835).
(9) Mesaconate <=> 2-Methylfumaryl-CoA. Reaction R10904: Succinyl-CoA + Mesaconate <=> Succinate + 2-Methylfumaryl-CoA [EC 2.8.3.26]. Catalysed by succinyl-CoA:mesaconate CoA transferase (mct, K19280).
(10) 2-Methylfumaryl-CoA <=> L-erythro-3-Methylmalyl-CoA. Reaction R05076 (mch), as in step 16 of module M00376.
(11) L-erythro-3-Methylmalyl-CoA <=> Glyoxylate. Reaction R00934 (mcl), as in step 15 of module M00376.
(12) Glyoxylate + Acetyl-CoA <=> L-Malyl-CoA. Reaction R00473 (mcl, aceB), as in step 14 of module M00376.
(13) L-Malyl-CoA <=> (S)-Malate. Reaction R10612 (mcl2, aceB), as in step 11 of module M00373.
(14) (S)-Malate <=> Oxaloacetate. Reaction R00342 (mdh, MDH1, MDH2), as in step 4 of module M00173.

## Reductive pentose phosphate cycle (Calvin cycle) (module M00165)
(1) CO2 + D-Ribulose 1,5-bisphosphate <=> 3-Phospho-D-glycerate. Reaction R00024: D-Ribulose 1,5-bisphosphate + CO2 + H2O <=> 2 3-Phospho-D-glycerate [EC 4.1.1.39]. Catalysed by ribulose-bisphosphate carboxylase large chain (rbcL, cbbL, K01601); ribulose-bisphosphate carboxylase small chain (rbcS, cbbS, K01602).
(2) 3-Phospho-D-glycerate <=> 3-Phospho-D-glyceroyl phosphate. Reaction R01512: ATP + 3-Phospho-D-glycerate <=> ADP + 3-Phospho-D-glyceroyl phosphate [EC 2.7.2.3]. Catalysed by phosphoglycerate kinase (PGK, pgk, K00927).
(3) 3-Phospho-D-glyceroyl phosphate <=> D-Glyceraldehyde 3-phosphate. Reaction R01061: D-Glyceraldehyde 3-phosphate + Orthophosphate + NAD+ <=> 3-Phospho-D-glyceroyl phosphate + NADH + H+ [EC 1.2.1.12, 1.2.1.59]. Catalysed by glyceraldehyde 3-phosphate dehydrogenase (phosphorylating) (GAPDH, gapA, K00134); glyceraldehyde-3-phosphate dehydrogenase (NAD(P)+) (phosphorylating) (gap2, gapB, K00150). Alternatively: Reaction R01063: D-Glyceraldehyde 3-phosphate + Orthophosphate + NADP+ <=> 3-Phospho-D-glyceroyl phosphate + NADPH + H+ [EC 1.2.1.13, 1.2.1.59]. Catalysed by glyceraldehyde-3-phosphate dehydrogenase (NAD(P)+) (phosphorylating) (gap2, gapB, K00150); glyceraldehyde-3-phosphate dehydrogenase (NADP+) (phosphorylating) (GAPA, K05298).
(4) Reaction R01015: D-Glyceraldehyde 3-phosphate <=> Glycerone phosphate [EC 5.3.1.1]. Catalysed by triosephosphate isomerase (TIM) (TPI, tpiA, K01803).
(5) D-Glyceraldehyde 3-phosphate + Glycerone phosphate <=> D-Fructose 1,6-bisphosphate. Reaction R01068: D-Fructose 1,6-bisphosphate <=> Glycerone phosphate + D-Glyceraldehyde 3-phosphate [EC 4.1.2.13]. Catalysed by fructose 1,6-bisphosphate aldolase/phosphatase (fbp, K01622); fructose-bisphosphate aldolase, class I (ALDO, K01623); fructose-bisphosphate aldolase, class II (FBA, fbaA, K01624); fructose-bisphosphate aldolase, class I (fbaB, K11645); fructose-bisphosphate aldolase / 6-deoxy-5-ketofructose 1-phosphate synthase (K16305); fructose-bisphosphate aldolase / 2-amino-3,7-dideoxy-D-threo-hept-6-ulosonate synthase (K16306).
(6) D-Fructose 1,6-bisphosphate <=> D-Fructose 6-phosphate. Reaction R00762: D-Fructose 1,6-bisphosphate + H2O <=> D-Fructose 6-phosphate + Orthophosphate [EC 3.1.3.11]. Catalysed by fructose-1,6-bisphosphatase I / sedoheptulose-1,7-bisphosphatase (fbp-SEBP, K01086); fructose 1,6-bisphosphate aldolase/phosphatase (fbp, K01622); fructose-1,6-bisphosphatase II (glpX, K02446); fructose-1,6-bisphosphatase I (FBP, fbp, K03841); fructose-1,6-bisphosphatase III (fbp3, K04041); fructose-1,6-bisphosphatase II / sedoheptulose-1,7-bisphosphatase (glpX-SEBP, K11532); fructose-bisphosphatase (gpm2, K28849).
(7) Reaction R01067: D-Fructose 6-phosphate + D-Glyceraldehyde 3-phosphate <=> D-Erythrose 4-phosphate + D-Xylulose 5-phosphate [EC 2.2.1.1]. Catalysed by transketolase (tktA, tktB, K00615).
(8) D-Erythrose 4-phosphate + Glycerone phosphate <=> Sedoheptulose 1,7-bisphosphate. Reaction R01829: Sedoheptulose 1,7-bisphosphate <=> Glycerone phosphate + D-Erythrose 4-phosphate [EC 4.1.2.13]. Catalysed by fructose-bisphosphate aldolase, class I (ALDO, K01623); fructose-bisphosphate aldolase, class II (FBA, fbaA, K01624); fructose-bisphosphate aldolase, class I (fbaB, K11645).
(9) From the product of step 7: D-Erythrose 4-phosphate + D-Fructose 6-phosphate <=> Sedoheptulose 7-phosphate + D-Glyceraldehyde 3-phosphate. Reaction R08575: Sedoheptulose 7-phosphate + D-Glyceraldehyde 3-phosphate <=> D-Erythrose 4-phosphate + D-Fructose 6-phosphate [EC 2.2.1.2]. Catalysed by transaldolase (TALDO1, talB, K00616); transaldolase / glucose-6-phosphate isomerase (tal-pgi, K13810).
(10) From the product of step 8: Sedoheptulose 1,7-bisphosphate <=> Sedoheptulose 7-phosphate. Reaction R01845: Sedoheptulose 1,7-bisphosphate + H2O <=> Sedoheptulose 7-phosphate + Orthophosphate [EC 3.1.3.11, 3.1.3.37]. Catalysed by fructose-1,6-bisphosphatase I / sedoheptulose-1,7-bisphosphatase (fbp-SEBP, K01086); sedoheptulose-bisphosphatase (K01100); fructose-1,6-bisphosphatase II / sedoheptulose-1,7-bisphosphatase (glpX-SEBP, K11532).
(11) Reaction R01641: Sedoheptulose 7-phosphate + D-Glyceraldehyde 3-phosphate <=> D-Ribose 5-phosphate + D-Xylulose 5-phosphate [EC 2.2.1.1]. Catalysed by transketolase (tktA, tktB, K00615).
(12) Reaction R01056: D-Ribose 5-phosphate <=> D-Ribulose 5-phosphate [EC 5.3.1.6]. Catalysed by ribose 5-phosphate isomerase A (rpiA, K01807); ribose 5-phosphate isomerase B (rpiB, K01808).
(13) From the product of step 11: D-Xylulose 5-phosphate <=> D-Ribulose 5-phosphate. Reaction R01529: D-Ribulose 5-phosphate <=> D-Xylulose 5-phosphate [EC 5.1.3.1]. Catalysed by ribulose-phosphate 3-epimerase (rpe, RPE, K01783).
(14) D-Ribulose 5-phosphate <=> D-Ribulose 1,5-bisphosphate. Reaction R01523: ATP + D-Ribulose 5-phosphate <=> ADP + D-Ribulose 1,5-bisphosphate [EC 2.7.1.19]. Catalysed by phosphoribulokinase (PRK, prk, K00855); phosphoribulokinase (prkA_B, K28462).

## Lysine degradation, bacteria, L-lysine => glutarate => succinate/acetyl-CoA (module M00957)
(1) L-Lysine <=> 5-Aminopentanamide. Reaction R00449: L-Lysine + Oxygen <=> 5-Aminopentanamide + CO2 + H2O [EC 1.13.12.2]. Catalysed by lysine 2-monooxygenase (davB, K00468).
(2) 5-Aminopentanamide <=> 5-Aminopentanoate. Reaction R02273: 5-Aminopentanamide + H2O <=> 5-Aminopentanoate + Ammonia [EC 3.5.1.30]. Catalysed by 5-aminopentanamidase (davA, K01506).
(3) 5-Aminopentanoate <=> 5-Oxopentanoate. Reaction R02274: 5-Aminopentanoate + 2-Oxoglutarate <=> 5-Oxopentanoate + L-Glutamate [EC 2.6.1.48]. Catalysed by 4-aminobutyrate aminotransferase / (S)-3-amino-2-methylpropionate transaminase / 5-aminovalerate transaminase (gabT, K07250); 5-aminovalerate/4-aminobutyrate aminotransferase (davT, gabT, K14268).
(4) 5-Oxopentanoate <=> Glutarate. Reaction R02401: 5-Oxopentanoate + NAD+ + H2O <=> Glutarate + NADH + H+ [EC 1.2.1.20]. Catalysed by succinate-semialdehyde dehydrogenase / glutarate-semialdehyde dehydrogenase (gabD, K00135).
(5) Glutarate + 2-Oxoglutarate <=> (S)-2-Hydroxyglutarate + Succinate. Reaction R12216: Glutarate + 2-Oxoglutarate + Oxygen <=> (S)-2-Hydroxyglutarate + Succinate + CO2 [EC 1.14.11.64]. Catalysed by glutarate dioxygenase (csiD, K15737).
(6) (S)-2-Hydroxyglutarate <=> 2-Oxoglutarate. Reaction R12217: (S)-2-Hydroxyglutarate + Quinone <=> 2-Oxoglutarate + Hydroquinone [EC 1.1.5.13]. Catalysed by (S)-2-hydroxyglutarate dehydrogenase (lhgO, K15736).
(7) From the product of step 4: Glutarate <=> Glutaryl-CoA. Reaction R13035: Glutarate + Succinyl-CoA <=> Glutaryl-CoA + Succinate [EC 2.8.3.-]. Catalysed by glutaryl-CoA transferase (gcdG, caiB, K01041).
(8) Glutaryl-CoA <=> Crotonoyl-CoA. Reaction R02488: Glutaryl-CoA + Electron-transferring flavoprotein <=> Crotonoyl-CoA + Reduced electron-transferring flavoprotein + CO2 [EC 1.3.8.6]. Catalysed by glutaryl-CoA dehydrogenase (GCDH, gcdH, K00252).
(9) Crotonoyl-CoA <=> (S)-3-Hydroxybutanoyl-CoA. Reaction R03026 (paaF, fadJ, fadB, ECHS1, EHHADH, HADHA, enoyl-CoA hydratase / 3-hydroxyacyl-CoA dehydrogenase), as in step 14 of module M00375.
(10) (S)-3-Hydroxybutanoyl-CoA <=> Acetoacetyl-CoA. Reaction R01975 (HADH, fadJ, fadB, EHHADH, fadN, enoyl-CoA hydratase / 3-hydroxyacyl-CoA dehydrogenase), as in step 15 of module M00375.
(11) Acetoacetyl-CoA <=> Acetyl-CoA. Reaction R00238 (ACAT, fadA), as in step 16 of module M00375.

## Lysine degradation, bacteria, L-lysine => D-lysine => succinate (module M00960)
(1) Reaction R00460: L-Lysine <=> D-Lysine [EC 5.1.1.10, 5.1.1.5]. Catalysed by amino-acid racemase (racX, ygeA, K25316); amino-acid racemase (alr, bsrV, K25317).
(2) Reaction R13034: D-Lysine <=> 6-Amino-2-oxohexanoate. Catalysed by D-lysine oxidase (amaD, K26064).
(3) 6-Amino-2-oxohexanoate => Delta1-Piperideine-2-carboxylate. Reaction R04175: 6-Amino-2-oxohexanoate <=> Delta1-Piperideine-2-carboxylate + H2O. Non-enzymatic.
(4) Delta1-Piperideine-2-carboxylate <=> L-Pipecolate. Reaction R02203: L-Pipecolate + NADP+ <=> Delta1-Piperideine-2-carboxylate + NADPH + H+ [EC 1.5.1.1, 1.5.1.21]. Catalysed by delta1-piperideine-2-carboxylate reductase (dpkA, lhpD, K13609); 1-piperideine-2-carboxylate/1-pyrroline-2-carboxylate reductase [NAD(P)H] (lhpI, K19743).
(5) L-Pipecolate <=> (S)-2,3,4,5-Tetrahydropyridine-2-carboxylate. Reaction R08414: (S)-2,3,4,5-Tetrahydropyridine-2-carboxylate <=> L-Pipecolate. Catalysed by L-pipecolate oxidase (amaA, K26065).
(6) (S)-2,3,4,5-Tetrahydropyridine-2-carboxylate => L-2-Aminoadipate 6-semialdehyde. Reaction R02317: (S)-2,3,4,5-Tetrahydropyridine-2-carboxylate + H2O <=> L-2-Aminoadipate 6-semialdehyde [EC 1.2.1.31, 1.4.1.18]. Enzyme: L-aminoadipate-semialdehyde dehydrogenase.
(7) Reaction R13037: L-2-Aminoadipate 6-semialdehyde <=> L-2-Aminoadipate. Catalysed by L-aminoadipate-semialdehyde dehydrogenase (amaB, K26061).
(8) L-2-Aminoadipate <=> 2-Oxoadipate. Reaction R01939: L-2-Aminoadipate + 2-Oxoglutarate <=> 2-Oxoadipate + L-Glutamate [EC 2.6.1.39]. Catalysed by kynurenine/2-aminoadipate aminotransferase (AADAT, KAT2, K00825); 2-aminoadipate transaminase (K26062).
(9) 2-Oxoadipate <=> (R)-2-Hydroxyglutarate. Reaction R13011: 2-Oxoadipate + Oxygen <=> (R)-2-Hydroxyglutarate + CO2 [EC 1.13.11.93]. Catalysed by 2-oxoadipate dioxygenase/decarboxylase (ydcJ, K25986); 2-oxoadipate dioxygenase/decarboxylase (HGLS, K28522).
(10) Reaction R13036: (R)-2-Hydroxyglutarate <=> 2-Oxoglutarate [EC 1.1.-.-]. Catalysed by (R)-2-hydroxyglutarate dehydrogenase (ydiJ, K26063).
(11) 2-Oxoglutarate <=> Succinate. Reaction R12216 (csiD), as in step 5 of module M00957.

## Formaldehyde assimilation, serine pathway (module M00346)
(1) Glycine <=> L-Serine. Reaction R00945: 5,10-Methylenetetrahydrofolate + Glycine + H2O <=> Tetrahydrofolate + L-Serine [EC 2.1.2.1]. Catalysed by glycine hydroxymethyltransferase (glyA, SHMT, K00600).
(2) L-Serine <=> Hydroxypyruvate. Reaction R00588: L-Serine + Glyoxylate <=> Hydroxypyruvate + Glycine [EC 2.6.1.45]. Catalysed by alanine-glyoxylate transaminase / serine-glyoxylate transaminase / serine-pyruvate transaminase (AGXT, K00830).
(3) Hydroxypyruvate <=> D-Glycerate. Reaction R01388: D-Glycerate + NAD+ <=> Hydroxypyruvate + NADH + H+ [EC 1.1.1.26, 1.1.1.29, 1.1.1.81]. Catalysed by glyoxylate reductase (gyaR, GOR1, K00015); glycerate dehydrogenase (hprA, K00018); glyoxylate/hydroxypyruvate reductase (GRHPR, K00049); glyoxylate/hydroxypyruvate/2-ketogluconate reductase (ghrB, K00090); glyoxylate/hydroxypyruvate reductase (ghrA, K12972); glycerate dehydrogenase (HPR1, K15893); glyoxylate/hydroxypyruvate reductase (HPR2_3, K15919).
(4) D-Glycerate <=> 2-Phospho-D-glycerate. Reaction R08572: D-Glycerate + ATP <=> 2-Phospho-D-glycerate + ADP [EC 2.7.1.165]. Catalysed by glycerate 2-kinase (glxK, garK, K00865); glycerate 2-kinase (gck, gckA, K11529).
(5) 2-Phospho-D-glycerate <=> Phosphoenolpyruvate. Reaction R00658: 2-Phospho-D-glycerate <=> Phosphoenolpyruvate + H2O [EC 4.2.1.11]. Catalysed by enolase 1/2/3 (ENO1_2_3, eno, K01689).
(6) Phosphoenolpyruvate <=> Oxaloacetate. Reaction R00345 (ppc), as in step 3 of module M00173.
(7) Oxaloacetate <=> (S)-Malate. Reaction R00342 (mdh, MDH1, MDH2), as in step 4 of module M00173.
(8) (S)-Malate <=> L-Malyl-CoA. Reaction R01256: ATP + (S)-Malate + CoA <=> ADP + Orthophosphate + L-Malyl-CoA [EC 6.2.1.9]. Catalysed by malate-CoA ligase subunit alpha (mtkB, K08692); malate-CoA ligase subunit beta (mtkA, K14067).
(9) L-Malyl-CoA <=> Glyoxylate. Reaction R00473 (mcl, aceB), as in step 14 of module M00376.
(10) Glyoxylate <=> Glycine. Reaction R00588 (AGXT), as in step 2 of module M00346.

## Pentose phosphate pathway (Pentose phosphate cycle) (module M00004)
(1) beta-D-Glucose 6-phosphate <=> D-Glucono-1,5-lactone 6-phosphate. Reaction R02736: beta-D-Glucose 6-phosphate + NADP+ <=> D-Glucono-1,5-lactone 6-phosphate + NADPH + H+ [EC 1.1.1.363, 1.1.1.49]. Catalysed by glucose-6-phosphate 1-dehydrogenase (G6PD, zwf, K00036); hexose-6-phosphate dehydrogenase (H6PD, K13937). Alternatively: Reaction R10907: beta-D-Glucose 6-phosphate + NAD+ <=> D-Glucono-1,5-lactone 6-phosphate + NADH + H+ [EC 1.1.1.363, 1.1.1.388]. Catalysed by glucose-6-phosphate 1-dehydrogenase (G6PD, zwf, K00036); NAD+ dependent glucose-6-phosphate dehydrogenase (azf, K19243).
(2) D-Glucono-1,5-lactone 6-phosphate <=> 6-Phospho-D-gluconate. Reaction R02035: D-Glucono-1,5-lactone 6-phosphate + H2O <=> 6-Phospho-D-gluconate [EC 3.1.1.31]. Catalysed by 6-phosphogluconolactonase (PGLS, pgl, K01057); 6-phosphogluconolactonase (pgl, K07404); hexose-6-phosphate dehydrogenase (H6PD, K13937).
(3) 6-Phospho-D-gluconate <=> D-Ribulose 5-phosphate. Reaction R01528: 6-Phospho-D-gluconate + NADP+ <=> D-Ribulose 5-phosphate + CO2 + NADPH + H+ [EC 1.1.1.351, 1.1.1.44]. Catalysed by 6-phosphogluconate dehydrogenase (PGD, gnd, K00033). Alternatively: Reaction R10221: 6-Phospho-D-gluconate + NAD+ <=> D-Ribulose 5-phosphate + CO2 + NADH + H+ [EC 1.1.1.343, 1.1.1.351]. Catalysed by 6-phosphogluconate dehydrogenase (PGD, gnd, K00033).
(4) D-Ribulose 5-phosphate <=> D-Xylulose 5-phosphate. Reaction R01529 (rpe), as in step 13 of module M00165.
(5) From the product of step 3: D-Ribulose 5-phosphate <=> D-Ribose 5-phosphate. Reaction R01056 (rpiA, rpiB), as in step 12 of module M00165.
(6) D-Ribose 5-phosphate + D-Xylulose 5-phosphate <=> Sedoheptulose 7-phosphate + D-Glyceraldehyde 3-phosphate. Reaction R01641 (tktA), as in step 11 of module M00165.
(7) Sedoheptulose 7-phosphate + D-Glyceraldehyde 3-phosphate <=> D-Erythrose 4-phosphate + D-Fructose 6-phosphate. Reaction R08575 (TALDO1, tal-pgi), as in step 9 of module M00165.
(8) D-Erythrose 4-phosphate + D-Xylulose 5-phosphate <=> D-Fructose 6-phosphate + D-Glyceraldehyde 3-phosphate. Reaction R01067 (tktA), as in step 7 of module M00165.
(9) D-Fructose 6-phosphate <=> alpha-D-Glucose 6-phosphate. Reaction R13199: alpha-D-Glucose 6-phosphate <=> D-Fructose 6-phosphate [EC 5.3.1.9]. Catalysed by glucose-6-phosphate isomerase (GPI, pgi, K01810); glucose-6-phosphate isomerase, archaeal (pgi1, K06859); transaldolase / glucose-6-phosphate isomerase (tal-pgi, K13810); glucose/mannose-6-phosphate isomerase (pgi-pmi, K15916).
(10) Reaction R02739: alpha-D-Glucose 6-phosphate <=> beta-D-Glucose 6-phosphate [EC 5.1.3.15, 5.3.1.9]. Catalysed by glucose-6-phosphate 1-epimerase (K01792); glucose-6-phosphate isomerase (GPI, pgi, K01810); glucose-6-phosphate isomerase, archaeal (pgi1, K06859); transaldolase / glucose-6-phosphate isomerase (tal-pgi, K13810); glucose/mannose-6-phosphate isomerase (pgi-pmi, K15916).

## Trans-cinnamate degradation, trans-cinnamate => acetyl-CoA (module M00545)
(1) trans-Cinnamate <=> cis-3-(3-Carboxyethenyl)-3,5-cyclohexadiene-1,2-diol. Reaction R06783: trans-Cinnamate + Oxygen + NADH + H+ <=> cis-3-(3-Carboxyethenyl)-3,5-cyclohexadiene-1,2-diol + NAD+ [EC 1.14.12.19]. Catalysed by 3-phenylpropionate/trans-cinnamate dioxygenase ferredoxin reductase component (hcaD, K00529); 3-phenylpropionate/trans-cinnamate dioxygenase subunit alpha (hcaE, hcaA1, K05708); 3-phenylpropionate/trans-cinnamate dioxygenase subunit beta (hcaF, hcaA2, K05709); 3-phenylpropionate/trans-cinnamate dioxygenase ferredoxin component (hcaC, K05710).
(2) cis-3-(3-Carboxyethenyl)-3,5-cyclohexadiene-1,2-diol <=> trans-2,3-Dihydroxycinnamate. Reaction R06785: cis-3-(3-Carboxyethenyl)-3,5-cyclohexadiene-1,2-diol + NAD+ <=> trans-2,3-Dihydroxycinnamate + NADH + H+ [EC 1.3.1.87]. Catalysed by 2,3-dihydroxy-2,3-dihydrophenylpropionate dehydrogenase (hcaB, K05711).
(3) From the substrate of step 1: Reaction R06781: trans-Cinnamate <=> trans-3-Hydroxycinnamate.
(4) trans-3-Hydroxycinnamate <=> trans-2,3-Dihydroxycinnamate. Reaction R06787: trans-3-Hydroxycinnamate + Oxygen + NADH + H+ <=> trans-2,3-Dihydroxycinnamate + H2O + NAD+ [EC 1.14.13.127]. Catalysed by 3-(3-hydroxy-phenyl)propionate hydroxylase (mhpA, K05712).
(5) trans-2,3-Dihydroxycinnamate <=> 2-Hydroxy-6-ketononatrienedioate. Reaction R06788: trans-2,3-Dihydroxycinnamate + Oxygen <=> 2-Hydroxy-6-ketononatrienedioate [EC 1.13.11.16]. Catalysed by 2,3-dihydroxyphenylpropionate 1,2-dioxygenase (mhpB, K05713).
(6) 2-Hydroxy-6-ketononatrienedioate <=> 2-Hydroxy-2,4-pentadienoate. Reaction R06789: 2-Hydroxy-6-ketononatrienedioate + H2O <=> 2-Hydroxy-2,4-pentadienoate + Fumarate [EC 3.7.1.14]. Catalysed by 2-hydroxy-6-oxonona-2,4-dienedioate hydrolase (mhpC, K05714).
(7) 2-Hydroxy-2,4-pentadienoate <=> 4-Hydroxy-2-oxopentanoate. Reaction R02601 (mhpD, bphH), as in step 5 of module M00569.
(8) 4-Hydroxy-2-oxopentanoate <=> Acetaldehyde. Reaction R00750 (mhpE, bphI), as in step 6 of module M00569.
(9) Acetaldehyde <=> Acetyl-CoA. Reaction R00228 (acetaldehyde dehydrogenase (acetylating), eutE, adhE, mhpF, bphJ), as in step 7 of module M00569.

## Xylene degradation, xylene => methylbenzoate (module M00537)
(1) p-Xylene <=> 4-Methylbenzyl alcohol. Reaction R05288: p-Xylene + Oxygen + 2 Reduced ferredoxin + 2 H+ <=> 4-Methylbenzyl alcohol + 2 Oxidized ferredoxin + H2O [EC 1.14.15.26]. Catalysed by toluene methyl-monooxygenase (xylM, K15757); toluene methyl-monooxygenase electron transfer component (xylA, K15758).
(2) 4-Methylbenzyl alcohol <=> p-Tolualdehyde. Reaction R05282: 4-Methylbenzyl alcohol + NAD+ <=> p-Tolualdehyde + NADH + H+ [EC 1.1.1.90]. Catalysed by aryl-alcohol dehydrogenase (K00055).
(3) p-Tolualdehyde <=> Toluate. Reaction R05289: p-Tolualdehyde + NADP+ + H2O <=> Toluate + NADPH + H+ [EC 1.2.1.28, 1.2.1.7]. Catalysed by benzaldehyde dehydrogenase (NAD) (xylC, K00141).
(4) New starting compound: o-Xylene <=> 2-Methylbenzyl alcohol. Reaction R05442: o-Xylene + Oxygen + 2 Reduced ferredoxin + 2 H+ <=> 2-Methylbenzyl alcohol + 2 Oxidized ferredoxin + H2O [EC 1.14.15.26]. Catalysed by toluene methyl-monooxygenase (xylM, K15757); toluene methyl-monooxygenase electron transfer component (xylA, K15758).
(5) 2-Methylbenzyl alcohol <=> 2-Methylbenzaldehyde. Reaction R05348: 2-Methylbenzyl alcohol + NAD+ <=> 2-Methylbenzaldehyde + NADH + H+ [EC 1.1.1.90]. Catalysed by aryl-alcohol dehydrogenase (K00055).
(6) 2-Methylbenzaldehyde <=> o-Toluate. Reaction R05663: 2-Methylbenzaldehyde + NADP+ + H2O <=> o-Toluate + NADPH + H+ [EC 1.2.1.28, 1.2.1.7]. Catalysed by benzaldehyde dehydrogenase (NAD) (xylC, K00141).
(7) New starting compound: m-Xylene <=> 3-Methylbenzyl alcohol. Reaction R05443: m-Xylene + Oxygen + 2 Reduced ferredoxin + 2 H+ <=> 3-Methylbenzyl alcohol + 2 Oxidized ferredoxin + H2O [EC 1.14.15.26]. Catalysed by toluene methyl-monooxygenase (xylM, K15757); toluene methyl-monooxygenase electron transfer component (xylA, K15758).
(8) 3-Methylbenzyl alcohol <=> 3-Methylbenzaldehyde. Reaction R05347: 3-Methylbenzyl alcohol + NAD+ <=> 3-Methylbenzaldehyde + NADH + H+ [EC 1.1.1.90]. Catalysed by aryl-alcohol dehydrogenase (K00055).
(9) 3-Methylbenzaldehyde <=> m-Methylbenzoate. Reaction R05664: 3-Methylbenzaldehyde + NADP+ + H2O <=> m-Methylbenzoate + NADPH + H+ [EC 1.2.1.28, 1.2.1.7]. Catalysed by benzaldehyde dehydrogenase (NAD) (xylC, K00141).

## Phenylacetate degradation, phenylaxetate => acetyl-CoA/succinyl-CoA (module M00878)
(1) Phenylacetic acid <=> Phenylacetyl-CoA. Reaction R02539: ATP + Phenylacetic acid + CoA <=> AMP + Diphosphate + Phenylacetyl-CoA [EC 6.2.1.30]. Catalysed by phenylacetate-CoA ligase (paaK, K01912).
(2) Phenylacetyl-CoA <=> 2-(1,2-Epoxy-1,2-dihydrophenyl)acetyl-CoA. Reaction R09838: Phenylacetyl-CoA + Oxygen + NADPH + H+ <=> 2-(1,2-Epoxy-1,2-dihydrophenyl)acetyl-CoA + H2O + NADP+ [EC 1.14.13.149]. Catalysed by ring-1,2-phenylacetyl-CoA epoxidase subunit PaaA (paaA, K02609); ring-1,2-phenylacetyl-CoA epoxidase subunit PaaB (paaB, K02610); ring-1,2-phenylacetyl-CoA epoxidase subunit PaaC (paaC, K02611); ring-1,2-phenylacetyl-CoA epoxidase subunit PaaD (paaD, K02612); ring-1,2-phenylacetyl-CoA epoxidase subunit PaaE (paaE, K02613).
(3) Reaction R09837: 2-(1,2-Epoxy-1,2-dihydrophenyl)acetyl-CoA <=> 2-Oxepin-2(3H)-ylideneacetyl-CoA [EC 5.3.3.18]. Catalysed by 2-(1,2-epoxy-1,2-dihydrophenyl)acetyl-CoA isomerase (paaG, K15866).
(4) 2-Oxepin-2(3H)-ylideneacetyl-CoA <=> 3-Oxo-5,6-dehydrosuberyl-CoA semialdehyde. Reaction R09836: 2-Oxepin-2(3H)-ylideneacetyl-CoA + H2O <=> 3-Oxo-5,6-dehydrosuberyl-CoA semialdehyde [EC 3.3.2.12]. Catalysed by oxepin-CoA hydrolase / 3-oxo-5,6-dehydrosuberyl-CoA semialdehyde dehydrogenase (paaZ, K02618).
(5) 3-Oxo-5,6-dehydrosuberyl-CoA semialdehyde <=> 3-Oxo-5,6-dehydrosuberyl-CoA. Reaction R09820: 3-Oxo-5,6-dehydrosuberyl-CoA semialdehyde + NADP+ + H2O <=> 3-Oxo-5,6-dehydrosuberyl-CoA + NADPH + H+ [EC 1.2.1.91]. Catalysed by oxepin-CoA hydrolase / 3-oxo-5,6-dehydrosuberyl-CoA semialdehyde dehydrogenase (paaZ, K02618).
(6) 3-Oxo-5,6-dehydrosuberyl-CoA <=> 5-Carboxy-2-pentenoyl-CoA. Reaction R09839: 3-Oxo-5,6-dehydrosuberyl-CoA + CoA <=> 5-Carboxy-2-pentenoyl-CoA + Acetyl-CoA [EC 2.3.1.223]. Catalysed by 3-oxo-5,6-didehydrosuberyl-CoA/3-oxoadipyl-CoA thiolase (paaJ, K02615); 2-(1,2-epoxy-1,2-dihydrophenyl)acetyl-CoA isomerase (paaG, K15866).
(7) 5-Carboxy-2-pentenoyl-CoA <=> (3S)-3-Hydroxyadipyl-CoA. Reaction R06942: 5-Carboxy-2-pentenoyl-CoA + H2O <=> (3S)-3-Hydroxyadipyl-CoA [EC 4.2.1.17]. Catalysed by enoyl-CoA hydratase (paaF, echA, K01692); 3-hydroxyacyl-CoA dehydrogenase / enoyl-CoA hydratase / 3-hydroxybutyryl-CoA epimerase (fadJ, K01782); 3-hydroxyacyl-CoA dehydrogenase / enoyl-CoA hydratase / 3-hydroxybutyryl-CoA epimerase / enoyl-CoA isomerase (fadB, K01825); enoyl-CoA hydratase (ECHS1, K07511); enoyl-CoA hydratase / 3-hydroxyacyl-CoA dehydrogenase / 3,2-trans-enoyl-CoA isomerase (EHHADH, K07514); enoyl-CoA hydratase / long-chain 3-hydroxyacyl-CoA dehydrogenase (HADHA, K07515).
(8) (3S)-3-Hydroxyadipyl-CoA <=> 3-Oxoadipyl-CoA. Reaction R06941: (3S)-3-Hydroxyadipyl-CoA + NAD+ <=> 3-Oxoadipyl-CoA + NADH + H+ [EC 1.1.1.157, 1.1.1.35]. Catalysed by 3-hydroxyacyl-CoA dehydrogenase (HADH, K00022); 3-hydroxybutyryl-CoA dehydrogenase (paaH, hbd, K00074); 3-hydroxyacyl-CoA dehydrogenase / enoyl-CoA hydratase / 3-hydroxybutyryl-CoA epimerase (fadJ, K01782); 3-hydroxyacyl-CoA dehydrogenase / enoyl-CoA hydratase / 3-hydroxybutyryl-CoA epimerase / enoyl-CoA isomerase (fadB, K01825); enoyl-CoA hydratase / 3-hydroxyacyl-CoA dehydrogenase / 3,2-trans-enoyl-CoA isomerase (EHHADH, K07514).
(9) 3-Oxoadipyl-CoA <=> Succinyl-CoA. Reaction R00829: Succinyl-CoA + Acetyl-CoA <=> CoA + 3-Oxoadipyl-CoA [EC 2.3.1.16, 2.3.1.174]. Catalysed by acetyl-CoA acyltransferase (fadA, fadI, K00632); 3-oxo-5,6-didehydrosuberyl-CoA/3-oxoadipyl-CoA thiolase (paaJ, K02615); 3-oxoadipyl-CoA thiolase (pcaF, K07823).

## C4-dicarboxylic acid cycle, NAD - malic enzyme type (module M00171)
(1) Phosphoenolpyruvate <=> Oxaloacetate. Reaction R00345 (ppc), as in step 3 of module M00173.
(2) Oxaloacetate <=> L-Aspartate. Reaction R00355: L-Aspartate + 2-Oxoglutarate <=> Oxaloacetate + L-Glutamate [EC 2.6.1.1]. Catalysed by aspartate aminotransferase, cytoplasmic (GOT1, AAT2, K14454); aspartate aminotransferase, mitochondrial (GOT2, K14455).
(3) L-Aspartate <=> Oxaloacetate. Reaction R00355 (GOT1, GOT2), as in step 2 of module M00171.
(4) Oxaloacetate <=> (S)-Malate. Reaction R00342 (mdh, MDH1, MDH2), as in step 4 of module M00173.
(5) (S)-Malate <=> Pyruvate. Reaction R00214: (S)-Malate + NAD+ <=> Pyruvate + CO2 + NADH + H+ [EC 1.1.1.38, 1.1.1.39]. Catalysed by malate dehydrogenase (decarboxylating) (K00028).
(6) Pyruvate <=> L-Alanine. Reaction R00258: L-Alanine + 2-Oxoglutarate <=> Pyruvate + L-Glutamate [EC 2.6.1.2]. Catalysed by alanine transaminase (GPT, ALT, K00814); glutamate--glyoxylate aminotransferase (GGAT, K14272).
(7) L-Alanine <=> Pyruvate. Reaction R00258 (GPT, GGAT), as in step 6 of module M00171.
(8) Pyruvate <=> Phosphoenolpyruvate. Reaction R00206 (ppdK), as in step 2 of module M00173.

## Biphenyl degradation, biphenyl => 2-oxopent-4-enoate + benzoate (module M00543)
(1) Biphenyl <=> cis-2,3-Dihydro-2,3-dihydroxybiphenyl. Reaction R05263: Biphenyl + Oxygen + NADH + H+ <=> cis-2,3-Dihydro-2,3-dihydroxybiphenyl + NAD+ [EC 1.14.12.18]. Catalysed by biphenyl 2,3-dioxygenase subunit alpha (bphAa, bphA1, K08689); biphenyl 2,3-dioxygenase subunit beta (bphAb, bphA2, K15750); biphenyl 2,3-dioxygenase ferredoxin component (bphAc, bphA3, K18087); biphenyl 2,3-dioxygenase ferredoxin reductase component (bphAd, bphA4, K18088). Alternatively: Reaction R05264: Biphenyl + Oxygen + NADPH + H+ <=> cis-2,3-Dihydro-2,3-dihydroxybiphenyl + NADP+ [EC 1.14.12.18]. Catalysed by biphenyl 2,3-dioxygenase subunit alpha (bphAa, bphA1, K08689); biphenyl 2,3-dioxygenase subunit beta (bphAb, bphA2, K15750); biphenyl 2,3-dioxygenase ferredoxin component (bphAc, bphA3, K18087); biphenyl 2,3-dioxygenase ferredoxin reductase component (bphAd, bphA4, K18088).
(2) cis-2,3-Dihydro-2,3-dihydroxybiphenyl <=> Biphenyl-2,3-diol. Reaction R05239: cis-2,3-Dihydro-2,3-dihydroxybiphenyl + NAD+ <=> Biphenyl-2,3-diol + NADH + H+ [EC 1.3.1.56]. Catalysed by cis-2,3-dihydrobiphenyl-2,3-diol dehydrogenase (bphB, K08690).
(3) Biphenyl-2,3-diol <=> 2-Hydroxy-6-oxo-6-phenylhexa-2,4-dienoate. Reaction R03462: Biphenyl-2,3-diol + Oxygen <=> 2-Hydroxy-6-oxo-6-phenylhexa-2,4-dienoate [EC 1.13.11.39]. Catalysed by biphenyl-2,3-diol 1,2-dioxygenase (bphC, K00462).
(4) 2-Hydroxy-6-oxo-6-phenylhexa-2,4-dienoate <=> 2-Hydroxy-2,4-pentadienoate + Benzoate. Reaction R02606: 2-Hydroxy-6-oxo-6-phenylhexa-2,4-dienoate + H2O <=> Benzoate + 2-Hydroxy-2,4-pentadienoate [EC 3.7.1.8]. Catalysed by 2,6-dioxo-6-phenylhexa-3-enoate hydrolase (bphD, K10222).
(5) New starting compound: 4-Chlorobiphenyl <=> cis-2,3-Dihydro-2,3-dihydroxy-4'-chlorobiphenyl. Reaction R05261: 4-Chlorobiphenyl + Oxygen + NADH + H+ <=> cis-2,3-Dihydro-2,3-dihydroxy-4'-chlorobiphenyl + NAD+ [EC 1.14.12.18]. Catalysed by biphenyl 2,3-dioxygenase subunit alpha (bphAa, bphA1, K08689); biphenyl 2,3-dioxygenase subunit beta (bphAb, bphA2, K15750); biphenyl 2,3-dioxygenase ferredoxin component (bphAc, bphA3, K18087); biphenyl 2,3-dioxygenase ferredoxin reductase component (bphAd, bphA4, K18088). Alternatively: Reaction R05262: 4-Chlorobiphenyl + Oxygen + NADPH + H+ <=> cis-2,3-Dihydro-2,3-dihydroxy-4'-chlorobiphenyl + NADP+ [EC 1.14.12.18]. Catalysed by biphenyl 2,3-dioxygenase subunit alpha (bphAa, bphA1, K08689); biphenyl 2,3-dioxygenase subunit beta (bphAb, bphA2, K15750); biphenyl 2,3-dioxygenase ferredoxin component (bphAc, bphA3, K18087); biphenyl 2,3-dioxygenase ferredoxin reductase component (bphAd, bphA4, K18088).
(6) cis-2,3-Dihydro-2,3-dihydroxy-4'-chlorobiphenyl <=> 2,3-Dihydroxy-4'-chlorobiphenyl. Reaction R05241: cis-2,3-Dihydro-2,3-dihydroxy-4'-chlorobiphenyl + NAD+ <=> 2,3-Dihydroxy-4'-chlorobiphenyl + NADH + H+ [EC 1.3.1.56]. Catalysed by cis-2,3-dihydrobiphenyl-2,3-diol dehydrogenase (bphB, K08690).
(7) 2,3-Dihydroxy-4'-chlorobiphenyl <=> 2-Hydroxy-6-oxo-6-(4'-chlorophenyl)-hexa-2,4-dienoate. Reaction R05245: 2,3-Dihydroxy-4'-chlorobiphenyl + Oxygen <=> 2-Hydroxy-6-oxo-6-(4'-chlorophenyl)-hexa-2,4-dienoate [EC 1.13.11.39]. Catalysed by biphenyl-2,3-diol 1,2-dioxygenase (bphC, K00462).
(8) 2-Hydroxy-6-oxo-6-(4'-chlorophenyl)-hexa-2,4-dienoate <=> 2-Hydroxy-2,4-pentadienoate + 4-Chlorobenzoate. Reaction R05359: 2-Hydroxy-6-oxo-6-(4'-chlorophenyl)-hexa-2,4-dienoate + H2O <=> 4-Chlorobenzoate + 2-Hydroxy-2,4-pentadienoate [EC 3.7.1.8]. Catalysed by 2,6-dioxo-6-phenylhexa-3-enoate hydrolase (bphD, K10222).
